Candidate Caenorhabditis elegans genes, from OCR of the figure and alias matching: pdr-1, pink-1, eat-3, fzo-1, drp-1, ced-9, egl-1

Caption: ven metabolite-induced toxicity. This experimental model illustrates our current understanding of the effect of S. ven metabolite on mitochondrial homeostatic mechanisms in the development of neurodegeneration. metabolite-induced ROS gradually impairs mitochondria through mitochondrial complex I damage, energy deprivation, and eventually, the loss of ΔΨm. As ΔΨm is decreased, C. elegans PINK-1 and PDR-1 would be mobilized to the OMM, which would then recruit the OMM fission factor, DRP-1, to the OMM to degrade the damaged organelle, resulting in mitochondrial fragmentation. Moreover, proteolytic cleavage of EAT-3 by the decline in ΔΨm and increased DRP-1 could lead to neuron cell death. In our genetic studies, the reduction of eat-3 (RNAi) attenuated neurotoxicity induced by metabolite or in the pink-1 mutant background, demonstrating that eat-3 depletion (RNAi) might counteract cell death and have a role as an antiapoptotic factor when the cell death pathway is activated by DRP-1. Moreover, we observed a genetic interaction between drp-1 and egl-1, a component of the cell death pathway as well as increased mRNA expression of ced-9 in the presence of metabolite. Another DRP-1-related response observed involves C. elegans AAK-2 (AMPK), which is a candidate signaling molecule and known regulator of mitochondrial biogenesis. The AMPK pathway converges with the gene expression of mitochondrial fission and fusion genes, such as drp-1 and eat-3, representing a prospective mechanism of response to S. ven exposure.
Paper: Gene-by-environment interactions that disrupt mitochondrial homeostasis cause neurodegeneration in C. elegans Parkinson’s models. Hanna Kim, et al. Cell Death Dis. 2018 May;9(5):555. PMC5945629, Fig. 7
Pathway figure: Altered mitochondrial homeostasis
